Nat8f3 (MGI:MGI:2136449)
GO-CAM causal activity model. Organism: Mus musculus.

Annotated activities:
- Nat8f3 has histone H4 acetyltransferase activity [PMID 25123547]
- Nat8f3 acts causally upstream of or within axis elongation [PMID 25123547]
- Nat8f3 acts causally upstream of or within negative regulation of cell adhesion [PMID 11397015]
Other statements:
- Nat8f3 (located in Golgi apparatus) [PMID 11397015]
- Nat8f3 (located in endoplasmic reticulum) [PMID 11397015]
- Nat8f3 (located in not extracellular region) [PMID 3510743]
- Nat8f3 (located in nuclear membrane) [PMID 25123547]
- Nat8f3 (located in nucleus) [PMID 25123547]